Mechanisms by which NiV-M hijacks the classical NFKB pathway
Nipah virus matrix protein promotes NF-κB activation by targeting multiple signaling modulators. Chang Ye, et al. J Virol. 2026 Jun;100(6). PMC13288614, F6

Schematic representation of the mechanisms by which NiV-M hijacks the classical NF-κB pathway. NiV-M interacts with multiple cellular signaling molecules in the pathway, including TRIM25, IKKα, IκBα, and p65. Specifically, NiV-M enhances the E3 ubiquitin ligase activity of TRIM25, facilitating its interaction with both RIG-I and TRAF2 and promoting their K63-linked ubiquitination, thereby amplifying upstream signaling. Furthermore, NiV-M strengthens the interaction between IKKα and IKKβ, enhancing IKK complex formation and activity, which leads to increased phosphorylation of IκBα. NiV-M also promotes K48-linked polyubiquitination of IκBα, targeting it for proteasomal degradation. The degradation of IκBα releases the p50/p65 NF-κB dimer, enabling its nuclear translocation. NiV-M further promotes p65 phosphorylation, amplifying NF-κB-driven gene expression. Collectively, these interactions enable NiV-M to potently and synergistically activate NF-κB-driven gene expression, which may contribute to the severe immunopathology and high lethality associated with NiV infection

Possible Homo sapiens genes, matched automatically to the figure's text: TNF, TRADD, TRAF5, TRAF2, TRIM25, TRAF6
